A mathematical model


Rules and equations
- d(CNG_o)/dt = kp_act * (CNG_tot - CNG_o - CNG_i) - km_CNG_0 * CNG_o - kp_CNG_i * CNG_o * CaM4
- d(Ca)/dt = CNG_o / sigma * i_Ca - k_Ca / sigma * Ca / (Ca + K_Ca) - 4 * (kp_CaM4 * Ca^2 * (CaM_tot - CaM4 - CNG_i / sigma) - km_CaM4 * CaM4)
- d(CaM4)/dt = kp_CaM4 * Ca^2 * (CaM_tot - CaM4 - CNG_i / sigma) - km_CaM4 * CaM4 - kp_CNG_i / sigma * CaM4 * (CNG_tot - CNG_o) + km_CNG_i / sigma * CNG_i
- d(CNG_i)/dt = (-km_CNG_i) * CNG_i + kp_CNG_i * CaM4 * (CNG_tot - CNG_i)
- kp_act = {5.5 if time > 0.1 and time < 0.2; 5.5 if time > 4.1 and time < 4.2; otherwise 1.6e-05}
- CNG_o_normalized = CNG_o / CNG_tot
- Ca_normalized = Ca * 10000
- CaM4_normalized = CaM4 / CaM_tot
- CNG_i_normalized = CNG_i / CNG_tot
- CNG_c = CNG_tot - CNG_o - CNG_i
- CaM = CaM_tot - CaM4 - 1 / sigma * CNG_i

Parameters
sigma = 5e-07 dm; CNG_tot = 1.3e-13 mole per dm squared; CaM_tot = 2e-05 mole per dm cubed; km_CNG_0 = 0.01 per second; km_CaM4 = 2.5 per second; kp_CaM4 = 1.1e+09 dm 6 per second per mole squared; kp_CNG_i = 2.1e+06 dm 3 per second per mole; km_CNG_i = 0.34 per second; i_Ca = 20000 per second; k_Ca = 1e-10 mole per dm squared per second; K_Ca = 1.2e-07 mole per dm cubed; CNG_o = 0 mole per dm squared
Ca = 0 mole per dm cubed; CaM4 = 0 mole per dm cubed; CNG_i = 0 mole per dm squared

This is Reidl2006_CalciumOscillationInCilia (BioModels MODEL7908934508).

Publication: PMID 16326896

This a model from the article:
Model of calcium oscillations due to negative feedback in olfactory cilia.
Reidl J, Borowski P, Sensse A, Starke J, Zapotocky M, Eiswirth M. Biophys J. 2006;90(4):1147-55. 16326896 ,
Abstract:
We present a mathematical model for calcium oscillations in the cilia of olfactory sensory neurons. The underlying mechanism is based on direct negative regulation of cyclic nucleotide-gated channels by calcium/calmodulin and does not require any autocatalysis such as calcium-induced calcium release. The model is in quantitative agreement with available experimental data, both with respect to oscillations and to fast adaptation. We give predictions for the ranges of parameters in which oscillations should be observable. Relevance of the model to calcium oscillations in other systems is discussed.
This model was taken from the CellML repository and automatically converted to SBML.
The original model was: reidl, borowski, sensse, starke, zapotocky, eiswirth (2006) - version03
The original CellML model was created by:
Nunns, Geoffrey, Rogan
The University of Auckland
Auckland Bioengineering Institute